Protein: rbx1
Species: Schizosaccharomyces pombe
Database: Gene Ontology annotations (PomBase)
Regulator gene: SPAC23H4.18c, SCF ubiquitin ligase complex subunit Rbx1

Targets (3):
- hht1 (SPAC1834.04), histone H3 h3.1: target of histone H3K14 ubiquitin ligase activity, direct assay, PMID 31468675
- hht3 (SPBC1105.11c), histone H3 h3.3: target of histone H3K14 ubiquitin ligase activity, direct assay, PMID 31468675
- hht2 (SPBC8D2.04), histone H3 h3.2: target of histone H3K14 ubiquitin ligase activity, direct assay, PMID 31468675
